Anterograde axonal transport, Kinesin-2
KEGG network element N01841, Homo sapiens
Type: Reference

## Definition
(KIF3+KIFAP3) == (TUBA+TUBB)

## Steps
Step 1: (KIF3+KIFAP3) (KIF3A, KIF3B, KIF3C+KIFAP3) forms a complex with (TUBA+TUBB) ((TUBA1A, TUBA1B, TUBA1C, TUBA3C, TUBA3D, TUBA3E, TUBA4A, TUBA8)+(TUBB, TUBB1, TUBB2A, TUBB2B, TUBB3, TUBB4A, TUBB4B, TUBB6, TUBB8)).

## Genes
KIF3A; kinesin family member 3A (GeneID 11127)
KIF3B; kinesin family member 3B (GeneID 9371)
KIF3C; kinesin family member 3C (GeneID 3797)
KIFAP3; kinesin associated protein 3 (GeneID 22920)
TUBA1A; tubulin alpha 1a (GeneID 7846)
TUBA1B; tubulin alpha 1b (GeneID 10376)
TUBA1C; tubulin alpha 1c (GeneID 84790)
TUBA3C; tubulin alpha 3c (GeneID 7278)
TUBA3D; tubulin alpha 3d (GeneID 113457)
TUBA3E; tubulin alpha 3e (GeneID 112714)
TUBA4A; tubulin alpha 4a (GeneID 7277)
TUBA8; tubulin alpha 8 (GeneID 51807)
TUBB; tubulin beta class I (GeneID 203068)
TUBB1; tubulin beta 1 class VI (GeneID 81027)
TUBB2A; tubulin beta 2A class IIa (GeneID 7280)
TUBB2B; tubulin beta 2B class IIb (GeneID 347733)
TUBB3; tubulin beta 3 class III (GeneID 10381)
TUBB4A; tubulin beta 4A class IVa (GeneID 10382)
TUBB4B; tubulin beta 4B class IVb (GeneID 10383)
TUBB6; tubulin beta 6 class V (GeneID 84617)
TUBB8; tubulin beta 8 class VIII (GeneID 347688)

## Network maps
Cytoskeleton in neurons (nt06541)

## References
Aiken J and Holzbaur ELF. Cytoskeletal regulation guides neuronal trafficking to effectively supply the synapse. Curr Biol 31:R633-R650 (2021) PMID:34033795
Fan R and Lai KO. Understanding how kinesin motor proteins regulate postsynaptic function in neuron. FEBS J 289:2128-2144 (2022) PMID:34796656
Hirokawa N et al. Molecular motors in neurons: transport mechanisms and roles in brain function, development, and disease. Neuron 68:610-38 (2010) PMID:21092854
